Azithromycin
Rattus norvegicus, Comparative Toxicogenomics Database, MeSH D017963

Azithromycin results in increased activity of protein:
- Arsa, Ctsb, Hexb, Pla1a (PMID 8830663)

Interactions in context:
- Azithromycin inhibits the reaction [Acrylamide results in increased cleavage of CASP3 protein] (PMID 38043637)
- Cycloheximide inhibits the reaction [Azithromycin results in increased activity of CTSB protein] (PMID 8830663)

Effects on cell and tissue processes:
- Azithromycin inhibits the reaction [[Acrylamide affects glutathione metabolic process] which results in decreased abundance of Glutathione], in Cerebral Cortex (PMID 38043637)
